Published model iRS605_fixed: Transport, Vacuolar
Organism: an organism that the file does not name
5 reactions.
The model file names no subsystems; reactions are grouped by the subsystem or pathway that their identifiers have in BiGG, VMH, KEGG or MetaCyc, so a group may be only a fragment of its pathway.

reaction | equation | compartment | EC | gene rule | PMID
HISt6: L-histidine transport in via proton symport | H+ [extracellular space] + L-Histidine [extracellular space] <=> H+ [cytosol] + L-Histidine [cytosol] | several | - | - | -
ILEt6: L-isoeucine transport in/out via proton symport | H+ [extracellular space] + L-Isoleucine [extracellular space] <=> H+ [cytosol] + L-Isoleucine [cytosol] | several | - | - | -
LEUt6: L-leucine transport in/out via proton symport | H+ [extracellular space] + L-Leucine [extracellular space] <=> H+ [cytosol] + L-Leucine [cytosol] | several | - | - | -
LYSt6: L-lysine transport in/out via proton symport | H+ [extracellular space] + L-Lysine [extracellular space] <=> H+ [cytosol] + L-Lysine [cytosol] | several | - | - | -
TYRt6: L-tyrosine transport in/out via proton symport | H+ [extracellular space] + L-Tyrosine [extracellular space] <=> H+ [cytosol] + L-Tyrosine [cytosol] | several | - | - | -